Curated chemical-gene interactions, Comparative Toxicogenomics Database
Organism: Mus musculus

The compound results in decreased expression of mRNA:
- Slc22a6, Slc22a8 (PMID 26788513)
- Slc51b (PMID 31175882)

The compound results in increased expression of mRNA:
- Cyp3a11, Cyp3a25 (PMID 21435368)

Interactions in context:
- [arsenic disulfide co-treated with the compound] results in decreased activity of CAT protein (PMID 29203196)
- [arsenic disulfide co-treated with the compound] results in increased expression of IL1B protein (PMID 29203196)
- [arsenic disulfide co-treated with the compound] results in increased phosphorylation of MAPK1 protein (PMID 29203196)
- [arsenic disulfide co-treated with the compound] results in increased phosphorylation of MAPK3 protein (PMID 29203196)
- [arsenic disulfide co-treated with the compound] results in increased phosphorylation of MAPK9 protein (PMID 29203196)
- [arsenic disulfide co-treated with the compound] results in increased activity of MPO protein (PMID 29203196)
- [arsenic disulfide co-treated with the compound] results in increased degradation of and results in increased phosphorylation of NFKBIA protein (PMID 29203196)
- [arsenic disulfide co-treated with the compound] results in increased expression of NOS2 protein (PMID 29203196)
- [arsenic disulfide co-treated with the compound] results in increased expression of PTGS2 protein (PMID 29203196)
- [arsenic disulfide co-treated with the compound] affects the localization of RELA protein (PMID 29203196)
- [arsenic disulfide co-treated with the compound] results in increased expression of TNF protein (PMID 29203196)

Effects on cell and tissue processes:
- [arsenic disulfide co-treated with the compound] results in decreased glutathione biosynthetic process, in Liver (PMID 29203196)
- [arsenic disulfide co-treated with the compound] results in decreased glutathione biosynthetic process, in Kidney (PMID 29203196)
- the compound results in increased host-mediated regulation of intestinal microbiota composition, in Colon (PMID 31175882)
- [arsenic disulfide co-treated with the compound] results in increased hydrogen peroxide biosynthetic process, in Liver (PMID 29203196)
- [arsenic disulfide co-treated with the compound] results in increased hydrogen peroxide biosynthetic process, in Kidney (PMID 29203196)
- [arsenic disulfide co-treated with the compound] results in increased leukocyte migration involved in inflammatory response, in Liver (PMID 29203196)
- [arsenic disulfide co-treated with the compound] results in increased leukocyte migration involved in inflammatory response, in Kidney (PMID 29203196)
- [arsenic disulfide co-treated with the compound] results in increased lipid catabolic process, in Liver (PMID 29203196)
- [arsenic disulfide co-treated with the compound] results in increased lipid catabolic process, in Kidney (PMID 29203196)
- [arsenic disulfide co-treated with the compound] results in increased necrotic cell death, in Liver (PMID 29203196)
- [arsenic disulfide co-treated with the compound] results in increased necrotic cell death, in Kidney (PMID 29203196)
- [arsenic disulfide co-treated with the compound] results in increased nitric oxide biosynthetic process, in Liver (PMID 29203196)
- [arsenic disulfide co-treated with the compound] results in increased nitric oxide biosynthetic process, in Kidney (PMID 29203196)
- [arsenic disulfide co-treated with the compound] results in increased prostaglandin biosynthetic process, in Liver (PMID 29203196)
- [arsenic disulfide co-treated with the compound] results in increased prostaglandin biosynthetic process, in Kidney (PMID 29203196)
- [arsenic disulfide co-treated with the compound] results in increased superoxide anion generation, in Liver (PMID 29203196)
- [arsenic disulfide co-treated with the compound] results in increased superoxide anion generation, in Kidney (PMID 29203196)

Compound: cinnabar (MeSH C034211)
